# DNAJC15
Organism: Homo sapiens
Identifier: Q9Y5T4
Protein name: DnaJ homolog subfamily C member 15

Regulation collected from pathway and interaction resources:
1. Binding partners, no direction known: PAM16 [HINT, IntAct; PMID 23263864, 33961781]

Intercellular roles and location: intracellular, transmembrane, transmembrane predicted